Data on one enzyme class from the literature (BRENDA) (part 10 of 11)
Reaction: cellobiose + acceptor = cellobiono-1,5-lactone + reduced acceptor
Natural substrates and products in Heterobasidion annosum: cellobiose + acceptor -> cellobiono-1,5-lactone + reduced acceptor [Zamocky 2006]
Cofactors in Heterobasidion annosum: FAD (one dinucleotide per CDH molecule) [Zamocky 2006]; heme (protoporphyrin IX, protoheme IX, heme b, one heme per CDH molecule) [Zamocky 2006]
Post-translational modification in Heterobasidion annosum: glycoprotein [Zamocky 2006]
Subunits in Heterobasidion annosum: tetramer [Zamocky 2006]
Natural substrates and products in Monilia sp.: cellobiose + acceptor -> cellobiono-1,5-lactone + reduced acceptor [Zamocky 2006]
Cofactors in Monilia sp.: FAD (one dinucleotide per CDH molecule) [Zamocky 2006]; heme (protoporphyrin IX, protoheme IX, heme b, one heme per CDH molecule) [Zamocky 2006]
Post-translational modification in Monilia sp.: glycoprotein [Zamocky 2006]
Subunits in Monilia sp.: monomer [Zamocky 2006]
Natural substrates and products in Saccharomyces cerevisiae: cellobiose + acceptor -> cellobiono-1,5-lactone + reduced acceptor [Zamocky 2006]
Cofactors in Saccharomyces cerevisiae: FMN [Zamocky 2006]; heme (heme b) [Zamocky 2006]
Post-translational modification in Saccharomyces cerevisiae: glycoprotein [Zamocky 2006]
Natural substrates and products in Shewanella frigidimarina: cellobiose + acceptor -> cellobiono-1,5-lactone + reduced acceptor [Zamocky 2006]
Cofactors in Shewanella frigidimarina: FAD (one dinucleotide per CDH molecule) [Zamocky 2006]; heme (heme c) [Zamocky 2006]
Post-translational modification in Shewanella frigidimarina: glycoprotein [Zamocky 2006]
Natural substrates and products in Trametes villosa CBS 334.49: proposed role of the enzyme in the early events of lignocellulose degradation and wood colonisation [Ludwig 2004]
Substrates and products in Trametes villosa CBS 334.49: cellobiose + 2,6-dichlorophenol indophenol -> cellobiono-1,5-lactone + reduced 2,6-dichlorophenol indophenol [Ludwig 2004]; cellopentaose + 2,6-dichlorophenol indophenol -> cellopentaono-1,5-lactone + reduced 2,6-dichlorophenol indophenol [Ludwig 2004]; cellotetraose + 2,6-dichlorophenol indophenol -> cellotetrono-1,5-lactone + reduced 2,6-dichlorophenol indophenol [Ludwig 2004]; D-glucose + 2,6-dichlorophenol indophenol -> D-glucono-1,5-lactone + reduced 2,6-dichlorophenol indophenol [Ludwig 2004]; lactose + acceptor -> ? + reduced acceptor [Tasca 2008b]
Substrates and products in Neurospora crassa FGSC 2489: cellobiose + 2,6-dichlorophenol indophenol -> cellobiono-1,5-lactone + reduced 2,6-dichlorophenol indophenol (best substrate) [Zhang 2011]; cellohexaose + 2,6-dichlorophenol indophenol -> cellohexono-1,5-lactone + reduced 2,6-dichlorophenol indophenol [Zhang 2011]; cellotetraose + 2,6-dichlorophenol indophenol -> cellotetrono-1,5-lactone + reduced 2,6-dichlorophenol indophenol [Zhang 2011]; lactose + 2,6-dichlorophenol indophenol -> 4-O-(beta-D-galactopyranosyl)-D-glucono-1,5-lactone + reduced 2,6-dichlorophenol indophenol (good substrate) [Zhang 2011]; xylobiose + 2,6-dichlorophenol indophenol -> 4-O-beta-D-xylopyranosyl-D-xylono-1,5-lactone + reduced 2,6-dichlorophenol indophenol (good substrate) [Zhang 2011]; cellobiose + 2,6-dichlorophenol indophenol -> cellobiono-1,5-lactone + reduced 2,6-dichlorophenol indophenol [Zhang 2013]; isoform CDH2 lacks the cellulose-binding module and contributes marginally to total enzyme activity but has specific activity similar to that of isoform CDH1 and a much lower Km value [Zhang 2013]
Natural substrates and products in Phlebia lindtneri: cellobiose + acceptor -> cellobiono-1,5-lactone + reduced acceptor [Sulej 2013b]
Subunits in Phlebia lindtneri: x * 104500, SDS-PAGE [Sulej 2013b]
Molecular weight in Phlebia lindtneri: 104500 Da [Sulej 2013b]
pI in Phlebia lindtneri: 4 (isoelectric focusing) [Sulej 2013b]
Purification in Phlebia lindtneri: ammonium sulfate precipitation, ion-exchange chromatography, and chromatofocusing [Sulej 2013b]
Natural substrates and products in Trametes cotonea: proposed role of the enzyme in the early events of lignocellulose degradation and wood colonisation [Ludwig 2004]
Substrates and products in Trametes cotonea: lactose + 2,6-dichlorophenol indophenol -> 4-O-(beta-D-galactopyranosyl)-D-glucono-1,5-lactone + reduced 2,6-dichlorophenol indophenol [Ludwig 2004]; lactose + cytochrome c -> 4-O-(beta-D-galactopyranosyl)-D-glucono-1,5-lactone + reduced cytochrome c [Ludwig 2004]
Cofactors in Trametes cotonea: flavin (haemoflavoprotein) [Ludwig 2004]; heme (haemoflavoprotein) [Ludwig 2004]
Natural substrates and products in Trametes gibbosa: proposed role of the enzyme in the early events of lignocellulose degradation and wood colonisation [Ludwig 2004]
Substrates and products in Trametes gibbosa: lactose + 2,6-dichlorophenol indophenol -> 4-O-(beta-D-galactopyranosyl)-D-glucono-1,5-lactone + reduced 2,6-dichlorophenol indophenol [Ludwig 2004]; lactose + cytochrome c -> 4-O-(beta-D-galactopyranosyl)-D-glucono-1,5-lactone + reduced cytochrome c [Ludwig 2004]
Cofactors in Trametes gibbosa: flavin (haemoflavoprotein) [Ludwig 2004]; heme (haemoflavoprotein) [Ludwig 2004]
Natural substrates and products in Trametes incerta: proposed role of the enzyme in the early events of lignocellulose degradation and wood colonisation [Ludwig 2004]
Substrates and products in Trametes incerta: lactose + 2,6-dichlorophenol indophenol -> 4-O-(beta-D-galactopyranosyl)-D-glucono-1,5-lactone + reduced 2,6-dichlorophenol indophenol [Ludwig 2004]; lactose + cytochrome c -> 4-O-(beta-D-galactopyranosyl)-D-glucono-1,5-lactone + reduced cytochrome c [Ludwig 2004]
Cofactors in Trametes incerta: flavin (haemoflavoprotein) [Ludwig 2004]; heme (haemoflavoprotein) [Ludwig 2004]
Natural substrates and products in Trametes maxima: proposed role of the enzyme in the early events of lignocellulose degradation and wood colonisation [Ludwig 2004]
Substrates and products in Trametes maxima: lactose + 2,6-dichlorophenol indophenol -> 4-O-(beta-D-galactopyranosyl)-D-glucono-1,5-lactone + reduced 2,6-dichlorophenol indophenol [Ludwig 2004]; lactose + cytochrome c -> 4-O-(beta-D-galactopyranosyl)-D-glucono-1,5-lactone + reduced cytochrome c [Ludwig 2004]
Cofactors in Trametes maxima: flavin (haemoflavoprotein) [Ludwig 2004]; heme (haemoflavoprotein) [Ludwig 2004]
Natural substrates and products in Trametes meyenii: proposed role of the enzyme in the early events of lignocellulose degradation and wood colonisation [Ludwig 2004]
Substrates and products in Trametes meyenii: lactose + 2,6-dichlorophenol indophenol -> 4-O-(beta-D-galactopyranosyl)-D-glucono-1,5-lactone + reduced 2,6-dichlorophenol indophenol [Ludwig 2004]; lactose + cytochrome c -> 4-O-(beta-D-galactopyranosyl)-D-glucono-1,5-lactone + reduced cytochrome c [Ludwig 2004]
Cofactors in Trametes meyenii: flavin (haemoflavoprotein) [Ludwig 2004]; heme (haemoflavoprotein) [Ludwig 2004]
Natural substrates and products in Trametes ochracea: proposed role of the enzyme in the early events of lignocellulose degradation and wood colonisation [Ludwig 2004]
Substrates and products in Trametes ochracea: lactose + 2,6-dichlorophenol indophenol -> 4-O-(beta-D-galactopyranosyl)-D-glucono-1,5-lactone + reduced 2,6-dichlorophenol indophenol [Ludwig 2004]; lactose + cytochrome c -> 4-O-(beta-D-galactopyranosyl)-D-glucono-1,5-lactone + reduced cytochrome c [Ludwig 2004]
Cofactors in Trametes ochracea: flavin (haemoflavoprotein) [Ludwig 2004]; heme (haemoflavoprotein) [Ludwig 2004]
Natural substrates and products in Trametes suaveolens: proposed role of the enzyme in the early events of lignocellulose degradation and wood colonisation [Ludwig 2004]
Substrates and products in Trametes suaveolens: lactose + 2,6-dichlorophenol indophenol -> 4-O-(beta-D-galactopyranosyl)-D-glucono-1,5-lactone + reduced 2,6-dichlorophenol indophenol [Ludwig 2004]; lactose + cytochrome c -> 4-O-(beta-D-galactopyranosyl)-D-glucono-1,5-lactone + reduced cytochrome c [Ludwig 2004]
Cofactors in Trametes suaveolens: flavin (haemoflavoprotein) [Ludwig 2004]; heme (haemoflavoprotein) [Ludwig 2004]

Subunits in Salmonella enterica subsp. enterica serovar Typhimurium: dimer [Zamocky 2006]
pI in Salmonella enterica subsp. enterica serovar Typhimurium: 4.1 [Zamocky 2006]
Natural substrates and products in Termitomyces sp.: cellobiose + acceptor -> cellobiono-1,5-lactone + reduced acceptor [Gupta 2014]
Substrates and products in Termitomyces sp.: lactose + 2,6-dichlorophenolindophenol + H2O -> lactobionic acid + reduced 2,6-dichlorophenolindophenol [Gupta 2014]
Subunits in Termitomyces sp.: x * 100000, SDS-PAGE [Gupta 2014]
Molecular weight in Termitomyces sp.: 100000 Da (x * 100000, SDS-PAGE) [Gupta 2014]
Substrates and products in Phanerodontia chrysosporium OGC 101: cellobiose + acceptor -> cellobiono-1,5-lactone + reduced acceptor (Cytochrome c, 2,6-dichlorophenolindophenol, ferricyanide, 3,5-di-tert-butyl-1,2-benzoquinone, Mn3+-malonate can serve as electron acceptors. O2 is a poor acceptor in the absence of artificial acceptors and is reduced to H2O2. Molecular oxygen acts as two-electron acceptor, superoxide is produced through an iron mediated pathway) [Bao 1993a]; cellopentaose + acceptor -> cellopentaono-1,5-lactone + reduced acceptor [Bao 1993a]; cellotetraose + acceptor -> cellotetrono-1,5-lactone + reduced acceptor [Bao 1993a]; cellotriose + acceptor -> cellotriono-1,5-lactone + reduced acceptor [Bao 1993a]; lactose + acceptor -> 4-O-(beta-D-galactopyranosyl)-D-glucono-1,5-lactone + reduced acceptor [Bao 1993a]
Substrates and products in Coniophora puteana (Schum ex Fr) Karsten EMPA 62: cellobiose + acceptor -> cellobiono-1,5-lactone + reduced acceptor (2,6-dichlorophenolindophenol as electron acceptor) [Schmidhalter 1993]; cellopentaose + acceptor -> cellopentaono-1,5-lactone + reduced acceptor [Schmidhalter 1993]; cellotetraose + acceptor -> cellotetrono-1,5-lactone + reduced acceptor [Schmidhalter 1993]; cellotriose + acceptor -> cellotriono-1,5-lactone + reduced acceptor [Schmidhalter 1993]; lactose + acceptor -> 4-O-(beta-D-galactopyranosyl)-D-glucono-1,5-lactone + reduced acceptor [Schmidhalter 1993]
Substrates and products in Schizophyllum commune AS 5.391: cellobiose + acceptor -> cellobiono-1,5-lactone + reduced acceptor (electron acceptors: cytochrome c, 2,6-dichlorphenolindophenol, ferricyanide. O2 is reduced to H2O2) [Fang 1998]; cellopentaose + acceptor -> cellopentaono-1,5-lactone + reduced acceptor [Fang 1998]; cellotetraose + acceptor -> cellotetrono-1,5-lactone + reduced acceptor [Fang 1998]; cellotriose + acceptor -> cellotriono-1,5-lactone + reduced acceptor [Fang 1998]; lactose + acceptor -> 4-O-(beta-D-galactopyranosyl)-D-glucono-1,5-lactone + reduced acceptor [Fang 1998]
Substrates and products in Gelatoporia subvermispora FP-90031: D-glucose + 2,6-dichloroindophenol -> ? [Harreither 2009]; lactose + 1,4-benzoquinone -> ? [Harreither 2009]; lactose + 2,6-dichloroindophenol -> ? [Harreither 2009]; lactose + cytochrome c -> ? [Harreither 2009]; maltose + 2,6-dichloroindophenol -> ? [Harreither 2009]
Natural substrates and products in Thermothielavioides terrestris NRRL8126: cellobiose + 2,6-dichlorophenol-indophenol -> cellobiono-1,5-lactone + reduced 2,6-dichlorophenol-indophenol [Langston 2012a]; cellopentaose + 2,6-dichlorophenol-indophenol -> ? + reduced 2,6-dichlorophenol-indophenol [Langston 2012a]; cellotetraose + 2,6-dichlorophenol-indophenol -> ? + reduced 2,6-dichlorophenol-indophenol [Langston 2012a]; cellotriose + 2,6-dichlorophenol-indophenol -> ? + reduced 2,6-dichlorophenol-indophenol [Langston 2012a]; when incubated with insoluble microcrystalline cellulose (avicel) at pH 5.0 and ambient temperature (about 24°C), only 0.1% of the original enzyme activity remains in the supernatant as assayed with cellobiose and 2,6-dichlorophenol-indophenol [Langston 2012a]
Substrates and products in Cerrena unicolor FCL139: cellobiose + 2,6-dichlorophenolindophenol -> cellobiono-1,5-lactone + reduced 2,6-dichlorophenolindophenol [Sulej 2015]; cellobiose + ferricytochrome c -> cellobiono-1,5-lactone + ferrocytochrome c [Sulej 2015]; lactose + 2,6-dichlorophenolindophenol -> lactono-1,5-lactone + reduced 2,6-dichlorophenolindophenol [Sulej 2015]; lactose + ferricytochrome c -> lactono-1,5-lactone + ferrocytochrome c [Sulej 2015]; the enzyme is unable to oxidize glucose [Sulej 2015]
Substrates and products in Thermothelomyces myriococcoides IIA CBS 208.89: cellobiose + 1,4-benzoquinone -> cellobiono-1,5-lactone + reduced 1,4-benzoquinone [Kracher 2015]; cellobiose + 2,6-dichlorophenolindophenol -> cellobiono-1,5-lactone + reduced 2,6-dichlorophenolindophenol [Kracher 2015]; cellobiose + ferricyanide -> cellobiono-1,5-lactone + ferrocyanide [Kracher 2015]; cellobiose + ferricytochrome c -> cellobiono-1,5-lactone + ferrocytochrome c [Kracher 2015]; cellobiose + ferrocenium -> cellobiono-1,5-lactone + reduced ferrocenium [Kracher 2015]
Substrates and products in Thermothielavioides terrestris ATCC 38088: cellobiose + 2,6-dichlorophenol indophenol -> cellobiono-1,5-lactone + reduced 2,6-dichlorophenol indophenol [Langston 2012b]; cellopentaose + 2,6-dichlorophenol indophenol -> cellopentaono-1,5-lactone + reduced 2,6-dichlorophenol indophenol [Langston 2012b]; cellotetraose + 2,6-dichlorophenol indophenol -> cellotetraono-1,5-lactone + reduced 2,6-dichlorophenol indophenol [Langston 2012b]; cellotriose + 2,6-dichlorophenol indophenol -> cellotriono-1,5-lactone + reduced 2,6-dichlorophenol indophenol [Langston 2012b]; no electron acceptor: oxygen. Very poor substrates: maltose, glucose [Langston 2012b]
Substrates and products in Trametes sanguinea FCL199: cellobiose + 2,6-dichlorophenolindophenol -> cellobiono-1,5-lactone + reduced 2,6-dichlorophenolindophenol [Sulej 2013a]; lactose + 2,6-dichlorophenolindophenol -> lactono-1,5-lactone + reduced 2,6-dichlorophenolindophenol [Sulej 2013a]; lactose + cytochrome c -> lactono-1,5-lactone + reduced cytochrome c [Sulej 2013a]; maltose + 2,6-dichlorophenolindophenol -> maltono-1,5-lactone + reduced 2,6-dichlorophenolindophenol [Sulej 2013a]
Substrates and products in Albifimbria verrucaria: cellobiose + acceptor -> cellobiono-1,5-lactone + reduced acceptor [Scheiblbrandner 2020]
Cofactors in Albifimbria verrucaria: FAD (flavocytochrome. Electrochemical methods are used to study the redox potentials of the FAD and the heme b cofactors) [Scheiblbrandner 2020]; heme b (flavocytochrome. Electrochemical methods are used to study the redox potentials of the FAD and the heme b cofactors) [Scheiblbrandner 2020]
Natural substrates and products in Trametes cotonea CBS 352.80: proposed role of the enzyme in the early events of lignocellulose degradation and wood colonisation [Ludwig 2004]
Substrates and products in Trametes cotonea CBS 352.80: lactose + 2,6-dichlorophenol indophenol -> 4-O-(beta-D-galactopyranosyl)-D-glucono-1,5-lactone + reduced 2,6-dichlorophenol indophenol [Ludwig 2004]; lactose + cytochrome c -> 4-O-(beta-D-galactopyranosyl)-D-glucono-1,5-lactone + reduced cytochrome c [Ludwig 2004]
Natural substrates and products in Trametes gibbosa MB 187: proposed role of the enzyme in the early events of lignocellulose degradation and wood colonisation [Ludwig 2004]
Substrates and products in Trametes gibbosa MB 187: lactose + 2,6-dichlorophenol indophenol -> 4-O-(beta-D-galactopyranosyl)-D-glucono-1,5-lactone + reduced 2,6-dichlorophenol indophenol [Ludwig 2004]; lactose + cytochrome c -> 4-O-(beta-D-galactopyranosyl)-D-glucono-1,5-lactone + reduced cytochrome c [Ludwig 2004]
Natural substrates and products in Trametes hirsuta MB 50: proposed role of the enzyme in the early events of lignocellulose degradation and wood colonisation [Ludwig 2004]
Substrates and products in Trametes hirsuta MB 50: lactose + 2,6-dichlorophenol indophenol -> 4-O-(beta-D-galactopyranosyl)-D-glucono-1,5-lactone + reduced 2,6-dichlorophenol indophenol [Ludwig 2004]; lactose + cytochrome c -> 4-O-(beta-D-galactopyranosyl)-D-glucono-1,5-lactone + reduced cytochrome c [Ludwig 2004]
Natural substrates and products in Trametes incerta CBS 455.76: proposed role of the enzyme in the early events of lignocellulose degradation and wood colonisation [Ludwig 2004]
Substrates and products in Trametes incerta CBS 455.76: lactose + 2,6-dichlorophenol indophenol -> 4-O-(beta-D-galactopyranosyl)-D-glucono-1,5-lactone + reduced 2,6-dichlorophenol indophenol [Ludwig 2004]; lactose + cytochrome c -> 4-O-(beta-D-galactopyranosyl)-D-glucono-1,5-lactone + reduced cytochrome c [Ludwig 2004]
Natural substrates and products in Trametes maxima CBS 250.69: proposed role of the enzyme in the early events of lignocellulose degradation and wood colonisation [Ludwig 2004]
Substrates and products in Trametes maxima CBS 250.69: lactose + 2,6-dichlorophenol indophenol -> 4-O-(beta-D-galactopyranosyl)-D-glucono-1,5-lactone + reduced 2,6-dichlorophenol indophenol [Ludwig 2004]; lactose + cytochrome c -> 4-O-(beta-D-galactopyranosyl)-D-glucono-1,5-lactone + reduced cytochrome c [Ludwig 2004]
Natural substrates and products in Trametes ochracea MB 49: proposed role of the enzyme in the early events of lignocellulose degradation and wood colonisation [Ludwig 2004]
Substrates and products in Trametes ochracea MB 49: lactose + 2,6-dichlorophenol indophenol -> 4-O-(beta-D-galactopyranosyl)-D-glucono-1,5-lactone + reduced 2,6-dichlorophenol indophenol [Ludwig 2004]; lactose + cytochrome c -> 4-O-(beta-D-galactopyranosyl)-D-glucono-1,5-lactone + reduced cytochrome c [Ludwig 2004]
Natural substrates and products in Trametes suaveolens MB 51: proposed role of the enzyme in the early events of lignocellulose degradation and wood colonisation [Ludwig 2004]
Substrates and products in Trametes suaveolens MB 51: lactose + 2,6-dichlorophenol indophenol -> 4-O-(beta-D-galactopyranosyl)-D-glucono-1,5-lactone + reduced 2,6-dichlorophenol indophenol [Ludwig 2004]; lactose + cytochrome c -> 4-O-(beta-D-galactopyranosyl)-D-glucono-1,5-lactone + reduced cytochrome c [Ludwig 2004]
Natural substrates and products in Trametes versicolor MB 52: proposed role of the enzyme in the early events of lignocellulose degradation and wood colonisation [Ludwig 2004]
Substrates and products in Trametes versicolor MB 52: lactose + 2,6-dichlorophenol indophenol -> 4-O-(beta-D-galactopyranosyl)-D-glucono-1,5-lactone + reduced 2,6-dichlorophenol indophenol [Ludwig 2004]; lactose + cytochrome c -> 4-O-(beta-D-galactopyranosyl)-D-glucono-1,5-lactone + reduced cytochrome c [Ludwig 2004]
Substrates and products in Coriolopsis trogii: cellobiose + 2,6-dichlorophenol-indophenol -> ? [Ciullini 2008]; lactose + acceptor -> ? + reduced acceptor [Ciullini 2008]
Substrates and products in Phanerodontia chrysosporium KCCM 60256: cellobiose + 2,6-dichlorophenolindophenol -> cellobiono-1,5-lactone + reduced 2,6-dichlorophenolindophenol [Choi 2016]; D-glucose + 2,6-dichlorophenolindophenol -> D-glucono-1,5-lactone + reduced 2,6-dichlorophenolindophenol [Choi 2016]; lactose + 2,6-dichlorophenolindophenol -> lactono-1,5-lactone + reduced 2,6-dichlorophenolindophenol [Choi 2016]
Natural substrates and products in Trametes cinnabarina ss3: important enzyme in lignin and cellulose biodegradation [Sigoillot 2002]
Substrates and products in Trametes cinnabarina ss3: cellobiose + 2,6-dichlorophenol indophenol -> cellobiono-1,5-lactone + reduced 2,6-dichlorophenol indophenol [Sigoillot 2002]
Substrates and products in Phanerodontia chrysosporium K3: lactose + acceptor -> ? + reduced acceptor [Tasca 2008b]
Substrates and products in Athelia rolfsii CBS 191.62: lactose + acceptor -> ? + reduced acceptor [Tasca 2008b]; lactose + 2,6-dichlorophenolindophenol + H2O -> lactobionic acid + reduced 2,6-dichlorophenolindophenol [Fischer 2014]
Substrates and products in Coriolopsis trogii 201 / DSM 11919: cellobiose + 2,6-dichlorophenol-indophenol -> ? [Ciullini 2008]; lactose + acceptor -> ? + reduced acceptor [Ciullini 2008]
Substrates and products in Phanerodontia chrysosporium RP78: cellobiose + acceptor -> cellobiono-1,5-lactone + reduced acceptor [Desriani 2010a]; lactose + acceptor -> 4-O-(beta-D-galactopyranosyl)-D-glucono-1,5-lactone + reduced acceptor [Desriani 2010a]
Natural substrates and products in Chaetomium sp. INBI 2-26(-): cellobiose + acceptor -> cellobiono-1,5-lactone + reduced acceptor [Vasilchenko 2011]; D-glucose + acceptor -> D-glucono-1,5-lactone + reduced acceptor (the enzyme shows enhanced activity with glucose at neutral pH values) [Vasilchenko 2011]
Natural substrates and products in Termitomyces sp. OE147: cellobiose + acceptor -> cellobiono-1,5-lactone + reduced acceptor [Gupta 2014]
Substrates and products in Termitomyces sp. OE147: lactose + 2,6-dichlorophenolindophenol + H2O -> lactobionic acid + reduced 2,6-dichlorophenolindophenol [Gupta 2014]

Enzyme: EC 1.1.99.18: cellobiose dehydrogenase (acceptor).
Protein in Heterobasidion annosum: Basidiomycete [Zamocky 2006]
Names used in Heterobasidion annosum: Cdh [Zamocky 2006]; cellobiose dehydrogenase [Zamocky 2006]; cellobiose oxidase [Zamocky 2006]; cellobiose:(acceptor) 1-oxidoreductase [Zamocky 2006]; cellobiose:quinone oxidoreductase [Zamocky 2006]
Protein in Monilia sp.: Ascomycete [Zamocky 2006]
Names used in Monilia sp.: Cdh [Zamocky 2006]; cellobiose dehydrogenase [Zamocky 2006]; cellobiose oxidase [Zamocky 2006]; cellobiose:(acceptor) 1-oxidoreductase [Zamocky 2006]; cellobiose:quinone oxidoreductase [Zamocky 2006]
Protein in Saccharomyces cerevisiae: studied in [Zamocky 2006]
Names used in Saccharomyces cerevisiae: Cdh [Zamocky 2006]; cellobiose dehydrogenase [Zamocky 2006]; cellobiose oxidase [Zamocky 2006]; cellobiose:(acceptor) 1-oxidoreductase [Zamocky 2006]; cellobiose:quinone oxidoreductase [Zamocky 2006]
Protein in Shewanella frigidimarina: studied in [Zamocky 2006]
Names used in Shewanella frigidimarina: Cdh [Zamocky 2006]; cellobiose dehydrogenase [Zamocky 2006]; cellobiose oxidase [Zamocky 2006]; cellobiose:(acceptor) 1-oxidoreductase [Zamocky 2006]; cellobiose:quinone oxidoreductase [Zamocky 2006]
Protein in Trametes villosa CBS 334.49: CBS 334.49 [Ludwig 2004]; studied in [Tasca 2008b]
Protein in Neurospora crassa FGSC 2489: studied in [Zhang 2011, Zhang 2013]
Protein in Phlebia lindtneri: studied in [Sulej 2013b]
Names used in Phlebia lindtneri: Cdh [Sulej 2013b]; CDH1 [Sulej 2013b]
Protein in Trametes cotonea: CBS 352.80 [Ludwig 2004]
Names used in Trametes cotonea: Cdh [Ludwig 2004]
Protein in Trametes gibbosa: MB 187 [Ludwig 2004]
Names used in Trametes gibbosa: Cdh [Ludwig 2004]
Protein in Trametes incerta: CBS 455.76 [Ludwig 2004]
Names used in Trametes incerta: Cdh [Ludwig 2004]
Protein in Trametes maxima: CBS 250.69 [Ludwig 2004]
Names used in Trametes maxima: Cdh [Ludwig 2004]
Protein in Trametes meyenii: CBS 453.76, weak activity [Ludwig 2004]
Names used in Trametes meyenii: Cdh [Ludwig 2004]
Protein in Trametes ochracea: MB 49 [Ludwig 2004]
Names used in Trametes ochracea: Cdh [Ludwig 2004]
Protein in Trametes suaveolens: MB 51 [Ludwig 2004]
Names used in Trametes suaveolens: Cdh [Ludwig 2004]
Names used in Salmonella enterica subsp. enterica serovar Typhimurium: Cdh [Zamocky 2006]; cellobiose dehydrogenase [Zamocky 2006]; cellobiose oxidase [Zamocky 2006]; cellobiose:(acceptor) 1-oxidoreductase [Zamocky 2006]; cellobiose:quinone oxidoreductase [Zamocky 2006]
Protein in Termitomyces sp.: studied in [Gupta 2014]
Names used in Termitomyces sp.: Cdh [Gupta 2014]; cellobiose oxidoreductase [Gupta 2014]
Protein in Phanerodontia chrysosporium OGC 101: white-rot fungus [Bao 1993a]
Protein in Coniophora puteana (Schum ex Fr) Karsten EMPA 62: brown rot fungus [Schmidhalter 1993]
Protein in Schizophyllum commune AS 5.391: white-rot fungus [Fang 1998]
Protein in Gelatoporia subvermispora FP-90031: cdh (B6D1P2) [Harreither 2009]
Protein in Thermothielavioides terrestris NRRL8126: studied in [Langston 2012a]
Protein in Cerrena unicolor FCL139: S5R9V1 [Sulej 2015]
Protein in Thermothelomyces myriococcoides IIA CBS 208.89: studied in [Kracher 2015]
Protein in Thermothielavioides terrestris ATCC 38088: THITE_59724 (G2RB43) [Langston 2012b]
Protein in Trametes sanguinea FCL199: S5RVR8 [Sulej 2013a]
Protein in Albifimbria verrucaria: studied in [Scheiblbrandner 2020]
Names used in Albifimbria verrucaria: Cdh [Scheiblbrandner 2020]
Protein in Trametes cotonea CBS 352.80: CBS 352.80 [Ludwig 2004]
Protein in Trametes gibbosa MB 187: MB 187 [Ludwig 2004]
Protein in Trametes hirsuta MB 50: MB 50 [Ludwig 2004]
Protein in Trametes incerta CBS 455.76: CBS 455.76 [Ludwig 2004]
Protein in Trametes maxima CBS 250.69: CBS 250.69 [Ludwig 2004]
Protein in Trametes ochracea MB 49: MB 49 [Ludwig 2004]
Protein in Trametes suaveolens MB 51: MB 51 [Ludwig 2004]
Protein in Trametes versicolor MB 52: MB 52 [Ludwig 2004]
Protein in Coriolopsis trogii: studied in [Ciullini 2008]
Names used in Coriolopsis trogii: cellobiose dehydrogenase [Ciullini 2008]
Protein in Phanerodontia chrysosporium KCCM 60256: studied in [Choi 2016]
Protein in Trametes cinnabarina ss3: studied in [Sigoillot 2002]
Protein in Phanerodontia chrysosporium K3: CDH-1 (Q01738) [Hallberg 2002]; studied in [Tasca 2008b]
Protein in Athelia rolfsii CBS 191.62: studied in [Rabinovich 2007, Tasca 2008b, Fischer 2014]
Protein in Coriolopsis trogii 201 / DSM 11919: studied in [Ciullini 2008]
Protein in Phanerodontia chrysosporium RP78: CDH-1 (Q01738) [Desriani 2010a]
Protein in Chaetomium sp. INBI 2-26(-): studied in [Vasilchenko 2011]
Protein in Termitomyces sp. OE147: studied in [Gupta 2014]

References:
[Bao 1993a] Bao, W.; Usha, S.N.; Renganathan, V. Purification and characterization of cellobiose dehydrogenase, a novel extracellular hemoflavoenzyme from the white-rot fungus Phanerochoaete chrysosporium (1993), Arch. Biochem. Biophys., 300, 705-713.
[Schmidhalter 1993] Schmidhalter, D.R.; Canevascini, G. Isolation and characterization of the cellobiose dehydrogenase from brown-rot fungus Coniophora puteana (Schum ex Fr.)Karst. (1993), Arch. Biochem. Biophys., 300, 559-563.
[Fang 1998] Fang, J.; Liu, W.; Gao, P.J. Cellobiose dehydrogenase from Schizophyllum commune: purification and study of some catalytic, inactivation, and cellulose-binding properties (1998), Arch. Biochem. Biophys., 353, 37-46.
[Ludwig 2004] Ludwig, R.; Salamon, A.; Varga, J.; Zamocky, M.; Peterbauer, C.K.; Kulbe, K.D.; Haltrich, D. Characterization of cellobiose dehydrogenase from the white rot fungi Trametes pubescens and Trametes villosa (2004), Appl. Microbiol. Biotechnol., 64, 213-222.
[Sigoillot 2002] Sigoillot, C.; Lomascolo, A.; Record, E.; Robert, J.L.; Asther, M.; Sigoillot, J.C. Lignocellulolytic and hemicellulolytic system of Pycnoporus cinnabarinus: isolation and characterization of a cellobiose dehydrogenase and a new xylanase (2002), Enzyme Microb. Technol., 31, 876-883.
[Hallberg 2002] Hallberg, M.B.; Henriksson, G.; Pettersson, G.; Divne, C. Crystal structure of the flavoprotein domain of the extracellular flavocytochrome cellobiose dehydrogenase (2002), J. Mol. Biol., 315, 421-434.
[Zamocky 2006] Zamocky, M.; Ludwig, R.; Peterbauer, C.; Hallberg, B.M.; Divne, C.; Nicholls, P.; Haltrich, D. Cellobiose dehydrogenase--a flavocytochrome from wood-degrading, phytopathogenic and saprotropic fungi (2006), Curr. Protein Pept. Sci., 7, 255-280.
[Rabinovich 2007] Rabinovich, M.L.; Vasilchenko, L.G.; Karapetyan, K.N.; Shumakovich, G.P.; Yershevich, O.P.; Ludwig, R.; Haltrich, D.; Hadar, Y.; Kozlov, Y.P.; Yaropolov, A.I. Application of cellulose-based self-assembled tri-enzyme system in a pseudo-reagent-less biosensor for biogenic catecholamine detection (2007), Biotechnol. J., 2, 546-558.
[Harreither 2009] Harreither, W.; Sygmund, C.; Duenhofen, E.; Vicuna, R.; Haltrich, D.; Ludwig, R. Cellobiose dehydrogenase from the ligninolytic basidiomycete Ceriporiopsis subvermispora (2009), Appl. Environ. Microbiol., 75, 2750-2757.
[Ciullini 2008] Ciullini, I.; Tilli, S.; Scozzafava, A.; Briganti, F. Fungal laccase, cellobiose dehydrogenase, and chemical mediators: combined actions for the decolorization of different classes of textile dyes (2008), Biores. Technol., 99, 7003-7010.
[Tasca 2008b] Tasca, F.; Gorton, L.; Harreither, W.; Haltrich, D.; Ludwig, R.; Nöll, G. Direct electron transfer at cellobiose dehydrogenase modified anodes for biofuel cells (2008), J. Phys. Chem. C Nanomater. Interfaces, 112, 9956-9961.
[Desriani 2010a] Desriani, S.; Ferri, S.; Sode, K. Amino acid substitution at the substrate-binding subsite alters the specificity of the Phanerochaete chrysosporium cellobiose dehydrogenase (2010), Biochem. Biophys. Res. Commun., 391, 1246-1250.
[Zhang 2011] Zhang, R.; Fan, Z.; Kasuga, T. Expression of cellobiose dehydrogenase from Neurospora crassa in Pichia pastoris and its purification and characterization (2011), Protein Expr. Purif., 75, 63-69.
[Langston 2012a] Langston, J.A.; Brown, K.; Xu, F.; Borch, K.; Garner, A.; Sweeney, M.D. Cloning, expression, and characterization of a cellobiose dehydrogenase from Thielavia terrestris induced under cellulose growth conditions (2012), Biochim. Biophys. Acta, 1824, 802-812.
[Vasilchenko 2011] Vasilchenko, L.G.; Karapetyan, K.N.; Yershevich, O.P.; Ludwig, R.; Zamocky, M.; Peterbauer, C.K.; Haltrich, D.; Rabinovich, M.L. Cellobiose dehydrogenase of Chaetomium sp. INBI 2-26(-): structural basis of enhanced activity toward glucose at neutral pH (2011), Biotechnol. J., 6, 538-553.
[Zhang 2013] Zhang, R.; Xu, C.; Shen, Q.; Kasuga, T.; Wu, W.; Szewczyk, E.; Ma, D.; Fan, Z. Characterization of two cellobiose dehydrogenases and comparison of their contributions to total activity in Neurospora crassa (2013), Int. Biodeter. Biodegrad., 82, 24-32.
[Gupta 2014] Gupta, G.; Gangwar, R.; Gautam, A.; Kumar, L.; Dhariwal, A.; Sahai, V.; Mishra, S. Production of cellobiose dehydrogenase from a newly isolated white rot fungus Termitomyces sp. OE147 (2014), Appl. Biochem. Biotechnol., 173, 2099-2115.
[Sulej 2015] Sulej, J.; Janusz, G.; Osi?ska-Jaroszuk, M.; Rachubik, P.; Mazur, A.; Komaniecka, I.; Choma, A.; Rogalski, J. Characterization of cellobiose dehydrogenase from a biotechnologically important Cerrena unicolor strain (2015), Appl. Biochem. Biotechnol., 176, 1638-1658.
[Fischer 2014] Fischer, C.; Krause, A.; Kleinschmidt, T. Optimization of production, purification and lyophilisation of cellobiose dehydrogenase by Sclerotium rolfsii (2014), BMC Biotechnol., 14, 97.
[Sulej 2013a] Sulej, J.; Janusz, G.; Osinska-Jaroszuk, M.; Malek, P.; Mazur, A.; Komaniecka, I.; Choma, A.; Rogalski, J. Characterization of cellobiose dehydrogenase and its FAD-domain from the ligninolytic basidiomycete Pycnoporus sanguineus (2013), Enzyme Microb. Technol., 53, 427-437.
[Kracher 2015] Kracher, D.; Zahma, K.; Schulz, C.; Sygmund, C.; Gorton, L.; Ludwig, R. Inter-domain electron transfer in cellobiose dehydrogenase: modulation by pH and divalent cations (2015), FEBS J., 282, 3136-3148.
[Choi 2016] Choi, H.; Kim, D.; Thapa, L.; Lee, S.; Kim, S.; Cho, J.; Park, C.; Kim, S. Production and characterization of cellobiose dehydrogenase from Phanerochaete chrysosporium KCCM 60256 and its application for an enzymatic fuel cell (2016), Korean J. Chem. Engin., 33, 3434-3441.
[Sulej 2013b] Sulej, J.; Janusz, G.; Mazur, A.; Zuber, K.; Zebracka, A.; Rogalski, J. Cellobiose dehydrogenase from the ligninolytic basidiomycete Phlebia lindtneri (2013), Process Biochem., 48, 1715-1723.
[Langston 2012b] Langston, J.A.; Brown, K.; Xu, F.; Borch, K.; Garner, A.; Sweeney, M.D. Cloning, expression, and characterization of a cellobiose dehydrogenase from Thielavia terrestris induced under cellulose growth conditions (2012), Biochim. Biophys. Acta, 1824, 802-812 .
[Scheiblbrandner 2020] Scheiblbrandner, S.; Ludwig, R. Cellobiose dehydrogenase Bioelectrochemical insights and applications (2020), Bioelectrochemistry, 131, 107345 .